The overview workflow of the analysis process
Proteomics analysis to reveal biological pathways and predictive proteins in the survival of high-grade serous ovarian cancer. Hongyu Xie, et al. Sci Rep. 2017;7:9896. PMC5575023, F1

The overview workflow of the analysis process. (a) Subdivision of proteins into groups based on KEGG database (b) Selection of dysregulated biological pathways and crucial proteins related to the OS of ovarian cancer based on SOGL method. The coefficients of proteins with gray shadow were estimated to zero; The coefficients of proteins with red shadow were estimated to nonzero, these proteins defined as crucial proteins related to the OS and pathways of them were defined as dysregulated biological pathways. (c) Survival related pathway identification and survival related predictive proteins selection.
